sycp1 (ZFIN:ZDB-GENE-040910-6)
GO-CAM causal activity model. Organism: Danio rerio.

Annotated activities:
- sycp1 acts causally upstream of or within meiotic recombination checkpoint signaling [mutant phenotype: PMID 21594953]
- sycp1 acts causally upstream of or within male meiosis I [mutant phenotype: PMID 21594953]